Relations of Homo sapiens VSTM1 in Comparative Toxicogenomics Database, through Pathway Commons
Gene-to-gene relations here were derived automatically, often by joining two papers through a shared chemical. They need not mean that one gene acts on the other.

VSTM1 is affected by 2-palmitoylglycerol [PMID 37199045]; 3-methylcholanthrene [PMID 20348232]; Aflatoxin B2 alpha [PMID 30157460]; aldehyde [PMID 25014914]; benzo[a]pyrene [PMID 27901495]; butanal [PMID 26079696]; cisplatin [PMID 27392435]; formaldehyde [PMID 28937961]; ozone [PMID 35430440]; pentanal [PMID 26079696]; propanal [PMID 26079696]; sodium arsenite [PMID 29301061].
VSTM1 is in a complex with AHR.